CMP-3-deoxy-D-manno-octulosonate biosynthesis in Syntrophotalea carbinolica (strain DSM 2380 / NBRC 103641 / GraBd1) (Pelobacter carbinolicus)

Class: Nucleotide-sugar biosynthesis

Sub-pathway: CMP-3-deoxy-D-manno-octulosonate from 3-deoxy-D-manno-octulosonate and CTP
Step 1 of 1: 3-deoxy-manno-octulosonate cytidylyltransferase, gene kdsB (Pcar_1946), UniProt Q3A370, EC 2.7.7.38
  3-deoxy-alpha-D-manno-oct-2-ulosonate + CTP = CMP-3-deoxy-beta-D-manno-octulosonate + diphosphate [RHEA:23448]
  Location: Cytoplasm
  Function: Activates KDO (a required 8-carbon sugar) for incorporation into bacterial lipopolysaccharide in Gram-negative bacteria.
  Evidence for the pathway: by sequence model
